Ortholog: DNA phosphorothioation-dependent restriction protein DptG
KEGG ortholog K19174
Symbol: dptG
